Signaling without Wnt (Canonical) ( Mammalian Wnt signaling pathway Diagram )
Source: INOH, through Pathway Commons. Organism: Homo sapiens.
The pairs below are inferred automatically from reactions and complexes. Any citations are for those, not for the pair itself. Where INOH names a whole class, such as kinases, every member is listed, tested or not.

Relations between its molecules:
- Found in complexes with one another: LEF1, TLE1.
- Found in complexes with one another: LEF1, TLE2.
- Found in complexes with one another: LEF1, TLE3.
- Found in complexes with one another: LEF1, TLE4.
- Found in complexes with one another: TCF7, TLE1.
- Found in complexes with one another: TCF7, TLE2.
- Found in complexes with one another: TCF7, TLE3.
- Found in complexes with one another: TCF7, TLE4.
- Found in complexes with one another: TCF7L1, TLE1.
- Found in complexes with one another: TCF7L1, TLE2.
- Found in complexes with one another: TCF7L1, TLE3.
- Found in complexes with one another: TCF7L1, TLE4.
- Found in complexes with one another: TCF7L2, TLE1.
- Found in complexes with one another: TCF7L2, TLE2.
- Found in complexes with one another: TCF7L2, TLE3.
- Found in complexes with one another: TCF7L2, TLE4.

Genes (8): LEF1, TCF7, TCF7L1, TCF7L2, TLE1, TLE2, TLE3, TLE4